Methanogenesis: Coenzyme B in Methanothermobacter marburgensis str. Marburg
Subsystem of Casini2022 - Methanothermobacter marburgensis Marburg (BioModels MODEL2211290003), a genome-scale metabolic model of Methanothermobacter marburgensis str. Marburg. It holds 12 reactions and 4 genes.

- Acetyl-CoA + H2O + 2-Oxoadipate <=> dihomocitrate, (R)-(Homo)2-citrate, (R)-2-Hydroxy-1,2,5-pentanetricarboxylic acid + Coenzyme A, CoA-SH + Intracellular proton, H+_c in the cytosol. aksA: Homocitrate synthase (EC 2.3.3.14), encoded by ISG34_01070.
- dihomocitrate, (R)-(Homo)2-citrate, (R)-2-Hydroxy-1,2,5-pentanetricarboxylic acid <=> H2O + cis-(Homo)2-aconitate in the cytosol. hacAB: dihomocitrate dehydrate (EC 4.2.1.114), encoded by ISG34_01075 and ISG34_06030.
- H2O + cis-(Homo)2-aconitate <=> (-)-threo-Iso(homo)2-citrate; (-)-threo-1-Hydroxy-1,2,5-pentanetricarboxylic acid; 1-Hydroxypentane-1,2,5-tricarboxylate; threo-(Homo)2-isocitrate in the cytosol. hacAB: (-)-threo-iso(homo)2-citrate hydro-lyase (EC 4.2.1.114), encoded by ISG34_01075 and ISG34_06030.
- NAD+ + (-)-threo-Iso(homo)2-citrate; (-)-threo-1-Hydroxy-1,2,5-pentanetricarboxylic acid; 1-Hydroxypentane-1,2,5-tricarboxylate; threo-(Homo)2-isocitrate <=> CO2 + NADH + 2-Oxopimelate, 2-oxoheptanedioic acid, ?-ketopimelate in the cytosol. aksF: (-)-threo-iso(homo)2-citrate:NAD+ oxidoreductase (decarboxylating) (EC 1.1.1.-), encoded by ISG34_03170.
- Acetyl-CoA + H2O + 2-Oxopimelate, 2-oxoheptanedioic acid, ?-ketopimelate => trihomocitrate, (R)-(homo)3citrate, (R)-2-Hydroxy-1,2,6-hexanetricarboxylate + Coenzyme A, CoA-SH + Intracellular proton, H+_c in the cytosol. aksA: Homocitrate synthase (EC 2.3.3.14), encoded by ISG34_01070.
- trihomocitrate, (R)-(homo)3citrate, (R)-2-Hydroxy-1,2,6-hexanetricarboxylate <=> H2O + cis-(Homo)3-aconitate, (Z)-1,2,6-hex-1-enetricarboxylic acid in the cytosol. hacAB: (R)-(homo)3-citrate hydro-lyase (EC 4.2.1.114), encoded by ISG34_01075 and ISG34_06030.
- H2O + cis-(Homo)3-aconitate, (Z)-1,2,6-hex-1-enetricarboxylic acid <=> (-)-threo-Iso(homo)3-citrate; (-)-threo-1-Hydroxy-1,2,6-hexanetricarboxylic acid; 1-Hydroxyhexane-1,2,6-tricarboxylate; threo-(Homo)3-isocitrate in the cytosol. hacAB: (-)-threo-iso(homo)3-citrate hydro-lyase (EC 4.2.1.114), encoded by ISG34_01075 and ISG34_06030.
- NAD+ + (-)-threo-Iso(homo)3-citrate; (-)-threo-1-Hydroxy-1,2,6-hexanetricarboxylic acid; 1-Hydroxyhexane-1,2,6-tricarboxylate; threo-(Homo)3-isocitrate <=> CO2 + NADH + 2-Oxosuberate; 2-Oxooctanedionic acid, ?-ketosuberate in the cytosol. aksF:(-)-threo-iso(homo)3-citrate:NAD+ oxidoreductase (decarboxylating) (EC 1.1.1.-), encoded by ISG34_03170.
- Intracellular proton, H+_c + 2-Oxosuberate; 2-Oxooctanedionic acid, ?-ketosuberate => CO2 + 7-Oxoheptanoic acid in the cytosol. 7-Oxoheptanoic acid formation, no gene assigned.
- L-Cysteine + Intracellular proton, H+_c + NADH + 7-Oxoheptanoic acid <=> NAD+ + L-Serine + 7-mercaptoheptanoic acid in the cytosol. 7-mercaptoheptanoic formation, no gene assigned.
- ATP + L-Threonine + 7-mercaptoheptanoic acid => ADP + Intracellular proton, H+_c + Phosphate + 7-Mercaptoheptanoylthreonine in the cytosol. 7mercaptoheptanozlthreonine formation, no gene assigned.
- ATP + 7-Mercaptoheptanoylthreonine => ADP + Intracellular proton, H+_c + coenzyme B, HTP in the cytosol. COB formation, ATP:7-mercaptoheptanoylthreonine 3-phosphotransferase (EC 2.7.1.-), no gene assigned.

Genes: ISG34_01070, ISG34_01075, ISG34_06030, ISG34_03170